# acadesine
Type: chemical
Organism: Homo sapiens
Identifier: CHEBI:28498

Targets:
- acadesine (chemical) up-regulates AMPK (complex) by chemical activation. PMID 16879084
- acadesine (chemical) up-regulates PRKAG1 by chemical activation; target in AMPK. PMID 16879084